Cell polarity signaling in the plasticity of cancer cell invasiveness
Cell polarity signaling in the plasticity of cancer cell invasiveness. Aneta Gandalovičová, et al. Oncotarget. 2016 May 3;7(18):25022-25049. PMC5041887, Figure 6

Polarity proteins localize to the leading edge, where they regulate Rho GTPases. At the leading edge, Cdc42 and Rac are activated, whereas the RhoA protein level is reduced as RhoA is degraded by Smurf. The Rho/ROCK pathway is stabilized at the cell rear by a positive feedback loop comprising lipid phosphatase PTEN and PIP2. In mesenchymal cells Par and Crumbs complexes co-localize with PIP3 (and PI3K) to the cell front, in contrast to epithelial cells, where the Par and Crumbs complexes co-distribute with PIP2 to the apical region. The Scribble complex, which is found basolaterally in epithelial cells, localizes to the leading edge, where it regulates Rho GTPases. Note that in mesenchymally migrating cells Rho could also be activated at the cell front (not shown, see text for details).

Candidate Homo sapiens genes, from OCR of the figure and alias matching: VANGL1, CDC42, SMURF1, RHOA, DAAM1, PTEN, APC
